Nephrin-cadherin complex (Nphs1, Cask, Cd2ap)
Rattus norvegicus, CORUM

The authors discuss eight bands stained with GelCode Blue, but describe only the 110kd band analysed by MS as CASK. Immunofluorescence labeling of cryosections from rat kidney lead to the conclusion that CASK is expressed in podocytes and MDCK-nephrin cells in the appropriate location to interact with nephrin.

Functions: single organismal cell-cell adhesion; cell-cell junction organization; cell-cell junction assembly; cell-cell junction
Cell line: kidney epithelium
Purification: pull down
Reference: PMID 15331416

Subunits (3):
- Cask (calcium/calmodulin dependent serine protein kinase): Peripheral plasma membrane protein CASK
- Cd2ap (CD2-associated protein): CD2AP/CMS
- Nphs1 (NPHS1 adhesion molecule, nephrin): Nephrin
